Pathway: IMP biosynthesis via salvage pathway
Organism: Crithidia fasciculata

Class: Purine metabolism

Sub-pathway: IMP from hypoxanthine
Step 1 of 1: Hypoxanthine-guanine phosphoribosyltransferase, gene HGPRT, UniProt Q27541, EC 2.4.2.8
  IMP + diphosphate = hypoxanthine + 5-phospho-alpha-D-ribose 1-diphosphate [RHEA:17973]
  GMP + diphosphate = guanine + 5-phospho-alpha-D-ribose 1-diphosphate [RHEA:25424]
  Cofactors: Mg(2+)
  Location: Cytoplasm
